Ortholog: L-cysteine S-thiosulfotransferase
KEGG ortholog K17222
Symbol: soxA
EC: 2.8.5.2

[Reactions catalysed]
- Thiosulfate + 5 H2O + 8 Ferricytochrome c <=> 2 Sulfate + 8 Ferrocytochrome c + 10 H+ (R10151)
- [SoxY protein]-S-sulfanyl-L-cysteine + Thiosulfate + 2 Ferricytochrome c <=> [SoxY protein]-S-(2-sulfodisulfanyl)-L-cysteine + 2 Ferrocytochrome c + 2 H+ (R12164)

[Pathways]
- Sulfur metabolism (map00920)
- Metabolic pathways (map01100)
- Microbial metabolism in diverse environments (map01120)
- Sulfur cycle (map01320)

[Modules]
- Sulfur oxidation, SOX system, thiosulfate => sulfate (M00595)

[Functional classification]
- Enzymes > 2. Transferases > 2.8  Transferring sulfur-containing groups > 2.8.5  Thiosulfotransferases > 2.8.5.2  L-cysteine S-thiosulfotransferase

[Cross-references]
- COG: COG3258

[References]
- Falkenby LG et al. Quantitative proteomics of Chlorobaculum tepidum: insights into the sulfur metabolism of a phototrophic green sulfur bacterium. FEMS Microbiol Lett 323:142-50 (2011) doi:10.1111/j.1574-6968.2011.02370.x
- Friedrich CG et al. Novel genes coding for lithotrophic sulfur oxidation of Paracoccus pantotrophus GB17. J Bacteriol 182:4677-87 (2000) doi:10.1128/JB.182.17.4677-4687.2000
